A drug

Efficacy
- Electrolyte

Name of this drug: Pentalyte (USAN)
KEGG drug D06453
Also called: Tis-U-Sol (TN)

Cross-references
- CAS: 9005-27-0
- PubChem: 47208109
